Pathway figure: Induction of the Isoflavone Biosynthesis Pathway Is Associated with Resistance to Common Bacterial Blight in Phaseolus vulgaris L.
Paper: The Induction of the Isoflavone Biosynthesis Pathway Is Associated with Resistance to Common Bacterial Blight in Phaseolus vulgaris L. Laura D. Cox, et al. Metabolites. 2021 Jul;11(7):433. PMC8306140, F1

Caption: Proposed isoflavone biosynthesis and conversion in P. vulgaris leaves in response to X. axonopodis. The scheme was adapted from isoflavone biosynthetic pathways described for various legumes [,] and metabolites that are known to occur in P. vulgaris, specifically coumestrol, daidzein, dalbergiodin, genistein, 2′-hydroxygenistein, kievitone and phaseollinisoflavan []. General flavonoid pathway reactions are represented by black solid arrows; a yellow arrow represents the divergence to the flavonol pathway. Isoflavone pathway reactions are represented by blue arrows. Red arrows are used to denote proposed and/or unknown reactions leading to the accumulation of hydroxyisoflavanones (e.g., kievitone), coumestans (i.e., coumestrol) and isoflavans (i.e., phaseollinisoflavan). Abbreviations include: CHI, chalcone isomerase; CHR, chalone reductase; CHS, chalcone synthase; C4H, cinnamate 4-hydroxylase; 4CL, 4-coumaroyl: coenzyme A ligase; HID, 2-hydroxyisoflavanone dehydratase; HI4′OMT, 2-hydroxyisoflavanone 4′-O-methyltransferase; IFH, isoflavone 2′-hydroxylase; IFR, isoflavone reductase; IFS, isoflavone synthase; PAL, phenylalanine ammonia-lyase; VR, vestitone reductase.
